BioModels BIOMD0000000277: Shrestha2010_HyperCalcemia_PTHresponse

Organism: Homo sapiens
Publication: PMID 20406649
Annotated as: GO:0071107

This a model from the article:
A mathematical model of parathyroid hormone response to acute changes in plasma ionized calcium concentration in humans.
Shrestha RP, Hollot CV, Chipkin SR, Schmitt CP, Chait Y. Math Biosci.2010 Jul;226(1):46-57. 20406649,
Abstract:
A complex bio-mechanism, commonly referred to as calcium homeostasis, regulates plasma ionized calcium (Ca(2+)) concentration in the human body within a narrow range which is crucial for maintaining normal physiology and metabolism. Taking a step towards creating a complete mathematical model of calcium homeostasis, we focus on the short-term dynamics of calcium homeostasis and consider the response of the parathyroid glands to acute changes in plasma Ca(2+) concentration. We review available models, discuss their limitations, then present a two-pool, linear, time-varying model to describe the dynamics of this calcium homeostasis subsystem, the Ca-PTH axis. We propose that plasma PTH concentration and plasma Ca(2+) concentration bear an asymmetric reverse sigmoid relation. The parameters of our model are successfully estimated based on clinical data corresponding to three healthy subjects that have undergone induced hypocalcemic clamp tests. In the first validation of this kind, with parameters estimated separately for each subject we test the model's ability to predict the same subject's induced hypercalcemic clamp test responses. Our results demonstrate that a two-pool, linear, time-varying model with an asymmetric reverse sigmoid relation characterizes the short-term dynamics of the Ca-PTH axis.
The model corresponds to hypercalcemic clamp test explained in the paper and parameter values used in the model are that of "subject 1". In order to obtain the plots corresponding to "subject 2" and "subject 3" the following parameters to be changed: lambda_1, lambda_2, m1, m2, R, beta, x1_n, x2_n, x2_min, x2_max, t0, Ca0, Ca1 and alpha.
parameter Subject 1 Subject 2 Subject 3
lambda_1 0.0125 0.0122 0.0269
lambda_2 0.5595 0.4642 0.4935
m1 112.5200 150.0000 90.8570
m2 15.0000 15.0000 15.0000
R 1.2162 1.1627 1.1889
beta 10e+06 10e+06 10e+06
x1_n 490.7800 452.8200 298.8200
x2_n 6.6290 9.5894 5.4600
x2_min 0.6697 1.4813 0.8287
x2_max 14.0430 17.8710 15.1990
Ca0 1.2200 1.2513 1.2480
Ca1 0.2624 0.2267 0.2132
t0 575 575 575
alpha 0.0569 0.0563 0.0421

Compartments: PTG_pool (size 1) BTO:0000997; Plasma_pool (size 1) BTO:0000131

Species
- PTH_in_PTG: symbol x1; in PTG_pool; initial 0; UniProt P01270 PTH
- PTH_in_Plasma: symbol x2; in Plasma_pool; initial 0; UniProt P01270 PTH
- Ca_in_Plasma: symbol Ca; in Plasma_pool; initial 1.22; CHEBI:29108; KEGG C00076

Rules and equations
- lambda_Ca = (A - B) / (1 + (Ca / S)^m_Ca) + B
- m_Ca = m1 / (1 + exp((-beta) * (R - Ca))) + m2
- Ca = {Ca0 if time < t0; otherwise Ca0 + Ca1 * (1 - exp((-alpha) * (time - t0)))}
- d(x1)/dt = k - lambda_Ca * x1 - lambda_1 * x1
- d(x2)/dt = lambda_Ca * x1 - lambda_2 * x2
- S = Ca0_baseline * ((-(x1_n * B - lambda_2 * x2_n)) / (x1_n * A - lambda_2 * x2_n))^(1 / m_Ca)
- k = lambda_2 * x2_n + lambda_1 * x1_n
- A = lambda_1 * lambda_2 * x2_max / (k - lambda_2 * x2_max)
- B = lambda_1 * lambda_2 * x2_min / (k - lambda_2 * x2_min)

Parameters
m1 = 112.52; m2 = 15; beta = 1e+06; R = 1.2162; lambda_1 = 0.0125; lambda_2 = 0.5595; Ca0 = 1.22; Ca1 = 0.2624; t0 = 575; alpha = 0.0569; x1_n = 490.78; x2_n = 6.629
x2_min = 0.6697; x2_max = 14.043; Ca0_baseline = 1.255